Sodium fumarate dibasic (cpd30725) in ModelSEED biochemistry

Formed in:
- Sodium fumarate dibasic [inside] <=> Sodium fumarate dibasic [outside] (rxn39148)